IKZF1 (IKAROS family zinc finger 1)
Homo sapiens, CollecTRI2

Regulator class: DNA-binding transcription factor
Content: signed links from curated resources and from text mining of abstracts (ExTRI2); counts in brackets are statements of an increase or a decrease

Activated targets (72):
- ACE2 (angiotensin converting enzyme 2): ExTRI2; PMID 37608279
- ADAMTS10 (ADAM metallopeptidase with thrombospondin type 1 motif 10): ExTRI2 (2 up, 0 down); PMID 27815209
- ADH7 (alcohol dehydrogenase 7 (class IV), mu or sigma polypeptide): ExTRI2; PMID 28914974
- ARID5B (AT-rich interaction domain 5B): ExTRI2; PMID 30420689
- CALR (calreticulin): ExTRI2; PMID 26140241
- CASP9 (caspase 9): ExTRI2; PMID 27446415
- CD180 (CD180 molecule): ExTRI2 (4 up, 0 down); PMID 29363546, 32759572, 30185705
- CD244 (CD244 molecule): ExTRI2; PMID 31151137
- CD34 (CD34 molecule): ExTRI2; PMID 28190001
- CD3D (CD3 delta subunit of T-cell receptor complex): NTNU Curated; PMID 1439790
- CD44 (CD44 molecule (IN blood group)): ExTRI2; PMID 37345307
- CD79B (CD79b molecule): ExTRI2; PMID 8265616
- CD8A (CD8 subunit alpha): ExTRI2 (2 up, 0 down); PMID 12504015, 21515796
- CDKN1A (cyclin dependent kinase inhibitor 1A): ExTRI2 (2 up, 0 down); PMID 22859015, 22848414, 33770102, 28471446
- CDO1 (cysteine dioxygenase type 1): ExTRI2; PMID 28914974
- DCTN6 (dynactin subunit 6): ExTRI2; PMID 22859015
- DUOXA1 (dual oxidase maturation factor 1): ExTRI2; PMID 28914974
- ENPP5 (ectonucleotide pyrophosphatase/phosphodiesterase family member 5): ExTRI2; PMID 28914974
- EPGN (epithelial mitogen): ExTRI2; PMID 28914974
- FAAH (fatty acid amide hydrolase): ExTRI2, NTNU Curated (3 up, 0 down); PMID 15606754, 12799380
- FGFR4 (fibroblast growth factor receptor 4): ExTRI2, TRRUST, NTNU Curated (3 up, 0 down); PMID 11981041, 12937159, 12169442
- FLT3 (fms related receptor tyrosine kinase 3): ExTRI2, GEREDB (3 up, 0 down); PMID 15032574, 26141488, 10544193
- FOS (Fos proto-oncogene, AP-1 transcription factor subunit): ExTRI2; PMID 38182668
- FUT8 (fucosyltransferase 8): ExTRI2; PMID 32128391
- GATA3 (GATA binding protein 3): ExTRI2, GEREDB, NTNU Curated; PMID 18941217, 19124715
- GFI1 (growth factor independent 1 transcriptional repressor): ExTRI2; PMID 19818654
- GHRH (growth hormone releasing hormone): ExTRI2, GEREDB, NTNU Curated (3 up, 0 down); PMID 16467156
- GPR37 (G protein-coupled receptor 37): ExTRI2; PMID 28914974
- GZMB (granzyme B): ExTRI2, NTNU Curated (4 up, 1 down); PMID 9857074, 7624346
- IFI27 (interferon alpha inducible protein 27): ExTRI2 (2 up, 0 down); PMID 20566697
- IGF1 (insulin like growth factor 1): ExTRI2; PMID 16467156
- IKZF3 (IKAROS family zinc finger 3): ExTRI2, HTRI, NTNU Curated (3 up, 1 down); PMID 17383641, 38182668, 34341502
- IL10 (interleukin 10): ExTRI2, CytReg, GEREDB, NTNU Curated (7 up, 0 down); PMID 19828627
- IL17A (interleukin 17A): ExTRI2; PMID 24145030
- IL22 (interleukin 22): ExTRI2, CytReg (2 up, 2 down); PMID 25194055, 24145030
- IL4 (interleukin 4): ExTRI2, CytReg (3 up, 0 down); PMID 19828627, 16628252, 37851814, 19124715
- IL5 (interleukin 5): ExTRI2; PMID 19124715
- IRF4 (interferon regulatory factor 4): ExTRI2 (8 up, 1 down); PMID 37581569, 7715268, 28751557, 36439455, 26430725, 24914135, 27664237, 9209119
- IRF5 (interferon regulatory factor 5): ExTRI2; PMID 7715268
- IRF8 (interferon regulatory factor 8): ExTRI2; PMID 31151137
- ITGA4 (integrin subunit alpha 4): ExTRI2; PMID 30659236
- KIT (KIT proto-oncogene, receptor tyrosine kinase): ExTRI2, GEREDB; PMID 15032574, 10544193
- LCN2 (lipocalin 2): ExTRI2; PMID 28914974
- LDLR (low density lipoprotein receptor): ExTRI2, NTNU Curated (2 up, 0 down); PMID 18483254
- LEF1 (lymphoid enhancer binding factor 1): ExTRI2; PMID 31151137
- LEP (leptin): NTNU Curated; PMID 12799380
- LNPEP (leucyl and cystinyl aminopeptidase): ExTRI2, SIGNOR, GEREDB, NTNU Curated (5 up, 0 down); PMID 15894523, 16364975, 11798181
- MME (membrane metalloendopeptidase): ExTRI2; PMID 37345307
- MNDA (myeloid cell nuclear differentiation antigen): ExTRI2; PMID 28914974
- MYCBP2 (MYC binding protein 2): ExTRI2 (2 up, 0 down); PMID 26517351
- MYD88 (MYD88 innate immune signal transduction adaptor): ExTRI2; PMID 31591571
- NCR3 (natural cytotoxicity triggering receptor 3): ExTRI2; PMID 31151137
- NOTCH3 (notch receptor 3): ExTRI2; PMID 34980595
- NTRK1 (neurotrophic receptor tyrosine kinase 1): ExTRI2; PMID 11245580
- OPRD1 (opioid receptor delta 1): ExTRI2, NTNU Curated (5 up, 0 down); PMID 11823468, 12431989
- PHF2 (PHD finger protein 2): ExTRI2 (3 up, 0 down); PMID 28994305
- PRF1 (perforin 1): ExTRI2; PMID 31151137
- PRKAA1 (protein kinase AMP-activated catalytic subunit alpha 1): ExTRI2; PMID 28192788
- PRL (prolactin): GEREDB, NTNU Curated; PMID 15618287
- RC3H1 (ring finger and CCCH-type domains 1): ExTRI2; PMID 25062971
- RELA (RELA proto-oncogene, NF-kB subunit): ExTRI2; PMID 34917094
- RORC (RAR related orphan receptor C): ExTRI2; PMID 24145030
- RUNX1 (RUNX family transcription factor 1): ExTRI2, GEREDB; PMID 18941217, 24145030, 37851814
- RXRA (retinoid X receptor alpha): ExTRI2; PMID 27865806
- SAMHD1 (SAM and HD domain containing deoxynucleoside triphosphate triphosphohydrolase 1): ExTRI2; PMID 34492683
- SFRP4 (secreted frizzled related protein 4): ExTRI2; PMID 12974383
- SLAMF7 (SLAM family member 7): ExTRI2 (2 up, 0 down); PMID 31358854, 37581569
- SNAI1 (snail family transcriptional repressor 1): ExTRI2, NTNU Curated (2 up, 0 down); PMID 22859015
- SNAI2 (snail family transcriptional repressor 2): ExTRI2 (3 up, 0 down); PMID 22859015
- TNF (tumor necrosis factor): CytReg; PMID 19828627
- TNFRSF4 (TNF receptor superfamily member 4): ExTRI2; PMID 28914974
- TRAJ60 (T cell receptor alpha joining 60 (pseudogene)): ExTRI2 (2 up, 0 down); PMID 23299235

Repressed targets (96):
- ACP5 (acid phosphatase 5, tartrate resistant): ExTRI2; PMID 17403896
- AHR (aryl hydrocarbon receptor): ExTRI2 (1 up, 1 down); PMID 24145030, 27438771
- ANXA4 (annexin A4): ExTRI2 (0 up, 3 down); PMID 28670491, 32807499
- AZGP1 (alpha-2-glycoprotein 1, zinc-binding): ExTRI2 (2 up, 1 down); PMID 27993894
- BACH2 (BACH transcriptional regulator 2): ExTRI2 (1 up, 2 down); PMID 28030830
- BCL2 (BCL2 apoptosis regulator): ExTRI2; PMID 16309199
- BCL2L1 (BCL2 like 1): ExTRI2, NTNU Curated (0 up, 8 down); PMID 16873443, 33807974, 32396934, 18464116
- BCL2L11 (BCL2 like 11): ExTRI2; PMID 38182668
- BCL6 (BCL6 transcription repressor): ExTRI2 (1 up, 3 down); PMID 28848064, 28030830, 24522918, 33180866
- BCR (BCR activator of RhoGEF and GTPase): ExTRI2; PMID 17363301, 24509509
- BLNK (B cell linker): ExTRI2 (1 up, 1 down); PMID 31299112, 19620627
- CCND3 (cyclin D3): ExTRI2 (0 up, 2 down); PMID 20566697
- CD19 (CD19 molecule): ExTRI2; PMID 31299112
- CD274 (CD274 molecule): ExTRI2 (1 up, 1 down); PMID 33879556
- CD38 (CD38 molecule): ExTRI2 (0 up, 3 down); PMID 30228232
- CD4 (CD4 molecule): ExTRI2, NTNU Curated (0 up, 4 down); PMID 18287091, 17980631
- CD86 (CD86 molecule): ExTRI2; PMID 37463943
- CEBPA (CCAAT enhancer binding protein alpha): ExTRI2 (1 up, 1 down); PMID 23990620, 33197296
- CISH (cytokine inducible SH2 containing protein): ExTRI2 (0 up, 2 down); PMID 38182668, 33180866, 28866095
- CRBN (cereblon): ExTRI2; PMID 32403132
- CRLF2 (cytokine receptor like factor 2): ExTRI2 (1 up, 7 down); PMID 30578688, 34826720, 27391346, 34505882, 35253299, 29899835
- CSF2 (colony stimulating factor 2): ExTRI2 (1 up, 3 down); PMID 33893236
- CTNND1 (catenin delta 1): ExTRI2; PMID 28190001, 24976218
- CTSK (cathepsin K): ExTRI2; PMID 17403896
- CXCL3 (C-X-C motif chemokine ligand 3): ExTRI2; PMID 27255419
- DNAJC15 (DnaJ heat shock protein family (Hsp40) member C15): ExTRI2 (0 up, 2 down); PMID 26419808
- DNM2 (dynamin 2): ExTRI2 (0 up, 4 down); PMID 27885263
- DNTT (DNA nucleotidylexotransferase): ExTRI2, NTNU Curated (6 up, 11 down); PMID 11459831, 7935426, 18223295, 8887642, 1922043, 25214003, 8474456, 26912004 and 1 more
- EBF1 (EBF transcription factor 1): ExTRI2 (1 up, 2 down); PMID 29669755, 22848414, 24297995, 27664237
- EPAS1 (endothelial PAS domain protein 1): ExTRI2 (0 up, 2 down); PMID 25501874
- FOXO1 (forkhead box O1): ExTRI2 (5 up, 1 down); PMID 28670688, 24297995
- FOXP3 (forkhead box P3): ExTRI2 (1 up, 1 down); PMID 24145030, 25194055
- FUT4 (fucosyltransferase 4): ExTRI2; PMID 30738439, 30683310
- G6PD (glucose-6-phosphate dehydrogenase): ExTRI2; PMID 29551267
- GABRG2 (gamma-aminobutyric acid type A receptor subunit gamma2): NTNU Curated; PMID 19414557
- GATA1 (GATA binding protein 1): ExTRI2; PMID 23335373
- GH1 (growth hormone 1): ExTRI2, NTNU Curated (0 up, 2 down); PMID 15618287, 16467156
- GPR132 (G protein-coupled receptor 132): ExTRI2 (0 up, 2 down); PMID 27588474
- GPR68 (G protein-coupled receptor 68): ExTRI2 (1 up, 3 down); PMID 27294874, 32984863, 34680233
- HBB (hemoglobin subunit beta): ExTRI2 (2 up, 1 down); PMID 11003653, 21245044, 19114560, 18318763
- HBG1 (hemoglobin subunit gamma 1): ExTRI2, GEREDB, NTNU Curated (0 up, 5 down); PMID 19114560, 21245044, 26679864
- HES1 (hes family bHLH transcription factor 1): ExTRI2, NTNU Curated (2 up, 9 down); PMID 18852286, 23990620, 16354692, 18941217, 18287091, 22778136
- IER3 (immediate early response 3): ExTRI2; PMID 16369973
- IFNG (interferon gamma): ExTRI2, CytReg, GEREDB, NTNU Curated (1 up, 2 down); PMID 19828627, 19923223
- IGF1R (insulin like growth factor 1 receptor): ExTRI2 (0 up, 4 down); PMID 25884514
- IGLL1 (immunoglobulin lambda like polypeptide 1): ExTRI2, NTNU Curated (1 up, 7 down); PMID 17363301, 11387214, 22848414
- IKZF2 (IKAROS family zinc finger 2): ExTRI2; PMID 38182668, 23264341
- IL13 (interleukin 13): ExTRI2, CytReg (1 up, 1 down); PMID 19828627, 19124715
- IL2 (interleukin 2): ExTRI2, CytReg, NTNU Curated (2 up, 11 down); PMID 19828627, 17148585, 18025173, 22684523, 24328678, 24778448, 37851814, 24292625 and 1 more
- IL21 (interleukin 21): ExTRI2, CytReg (1 up, 1 down); PMID 25194055
- IL2RA (interleukin 2 receptor subunit alpha): ExTRI2; PMID 23483882
- IL7R (interleukin 7 receptor): ExTRI2, GEREDB (2 up, 2 down); PMID 15032574, 26141488, 34505882, 27322554, 35419036
- INPP5D (inositol polyphosphate-5-phosphatase D): ExTRI2, NTNU Curated; PMID 20602434, 33623139
- KDM5B (lysine demethylase 5B): ExTRI2 (0 up, 4 down); PMID 26655717
- KMT2A (lysine methyltransferase 2A): ExTRI2; PMID 22422485
- LHX2 (LIM homeobox 2): ExTRI2; PMID 28463873
- LMO2 (LIM domain only 2): ExTRI2; PMID 28463873
- LYN (LYN proto-oncogene, Src family tyrosine kinase): ExTRI2; PMID 31299112
- MICA (MHC class I polypeptide-related sequence A): ExTRI2 (0 up, 2 down); PMID 26269456
- MTOR (mechanistic target of rapamycin kinase): ExTRI2 (0 up, 3 down); PMID 33531656
- MYC (MYC proto-oncogene, bHLH transcription factor): ExTRI2, NTNU Curated (6 up, 14 down); PMID 20566697, 28471446, 30978178, 26517351, 36993619, 25655195, 37934799, 28751557 and 6 more
- NCAM1 (neural cell adhesion molecule 1): ExTRI2 (1 up, 1 down); PMID 20708675
- NECTIN2 (nectin cell adhesion molecule 2): ExTRI2; PMID 24976218
- NOS2 (nitric oxide synthase 2): ExTRI2, NTNU Curated (0 up, 9 down); PMID 18818879
- NOTCH1 (notch receptor 1): ExTRI2, GEREDB, NTNU Curated (0 up, 5 down); PMID 18852286, 18941217, 21093322, 25655195, 20829372
- NPR1 (natriuretic peptide receptor 1): ExTRI2, GEREDB, NTNU Curated (0 up, 2 down); PMID 16517010, 12095686
- OPRK1 (opioid receptor kappa 1): ExTRI2 (0 up, 4 down); PMID 11092879
- ORAI3 (ORAI calcium release-activated calcium modulator 3): ExTRI2 (0 up, 2 down); PMID 33568645, 33866116
- OSR1 (odd-skipped related transcription factor 1): ExTRI2, NTNU Curated (0 up, 2 down); PMID 18804520
- PAX5 (paired box 5): ExTRI2 (1 up, 1 down); PMID 24297995, 27664237
- PENK (proenkephalin): ExTRI2, GEREDB (1 up, 1 down); PMID 17504264, 27329811
- PIK3CD (phosphatidylinositol-4,5-bisphosphate 3-kinase catalytic subunit delta): ExTRI2 (0 up, 3 down); PMID 33467550
- PIKFYVE (phosphoinositide kinase, FYVE-type zinc finger containing): ExTRI2 (0 up, 3 down); PMID 33467550
- PPP2CA (protein phosphatase 2 catalytic subunit alpha): ExTRI2 (0 up, 2 down); PMID 24692537
- PROM1 (prominin 1): ExTRI2 (0 up, 4 down); PMID 27255419, 25301737
- PTCRA (pre T cell antigen receptor alpha): ExTRI2, NTNU Curated (0 up, 3 down); PMID 18032925, 18941217, 17332745
- PTPA (protein phosphatase 2 phosphatase activator): ExTRI2 (0 up, 3 down); PMID 24692537
- PVR (PVR cell adhesion molecule): ExTRI2 (0 up, 2 down); PMID 26269456
- RAB20 (RAB20, member RAS oncogene family): ExTRI2 (0 up, 3 down); PMID 32138279
- RAB3IP (RAB3A interacting protein): ExTRI2; PMID 24976218
- RAG1 (recombination activating 1): ExTRI2 (0 up, 5 down); PMID 31333801, 9464529, 32644850
- RCAN1 (regulator of calcineurin 1): ExTRI2 (0 up, 3 down); PMID 32984863, 32437909
- SALL4 (spalt like transcription factor 4): ExTRI2; PMID 38086859
- SELL (selectin L): ExTRI2, GEREDB (2 up, 1 down); PMID 11310856, 37662955
- SERPINB6 (serpin family B member 6): ExTRI2; PMID 16369973
- SH2B3 (SH2B adaptor protein 3): ExTRI2 (1 up, 1 down); PMID 27322554
- SIRT1 (sirtuin 1): ExTRI2; PMID 34871625
- SMARCB1 (SWI/SNF related BAF chromatin remodeling complex subunit B1): ExTRI2 (0 up, 2 down); PMID 29899835
- SOCS1 (suppressor of cytokine signaling 1): ExTRI2; PMID 28866095
- SPI1 (Spi-1 proto-oncogene): ExTRI2, GEREDB, NTNU Curated (4 up, 5 down); PMID 19818654, 20207529, 22231443, 26141488, 29496670
- SPIB (Spi-B transcription factor): ExTRI2 (2 up, 2 down); PMID 28893618, 24976218
- STAT1 (signal transducer and activator of transcription 1): NTNU Curated; PMID 19124715
- TBX21 (T-box transcription factor 21): ExTRI2, NTNU Curated (0 up, 4 down); PMID 19923223, 24145030
- VIPR1 (vasoactive intestinal peptide receptor 1): ExTRI2, NTNU Curated; PMID 11812772, 21878358
- VPREB1 (V-set pre-B cell surrogate light chain 1): ExTRI2, NTNU Curated; PMID 1922043, 15737573
- YAP1 (Yes1 associated transcriptional regulator): ExTRI2; PMID 28463873

Targets with no sign in the literature, given a positive sign by the database's default rules (45):
- ZNF318 (zinc finger protein 318): ExTRI2; PMID 31591571
- ETV4 (ETS variant transcription factor 4): ExTRI2; PMID 37934799
- POMC (proopiomelanocortin): ExTRI2; PMID 15841184
- NR3C1 (nuclear receptor subfamily 3 group C member 1): ExTRI2; PMID 28192788
- SOCS2 (suppressor of cytokine signaling 2): ExTRI2; PMID 33180866
- DTX1 (deltex E3 ubiquitin ligase 1): ExTRI2, GEREDB, NTNU Curated; PMID 18941217
- WNT2B (Wnt family member 2B): ExTRI2; PMID 15754012
- CDKN2C (cyclin dependent kinase inhibitor 2C): ExTRI2; PMID 22848414
- MCL1 (MCL1 apoptosis regulator, BCL2 family member): ExTRI2; PMID 22848414
- IKBKE (inhibitor of nuclear factor kappa B kinase subunit epsilon): ExTRI2; PMID 37645953
- LCK (LCK proto-oncogene, Src family tyrosine kinase): ExTRI2; PMID 1922043, 11781232
- TRBV20OR9-2 (T cell receptor beta variable 20/OR9-2 (non-functional)): ExTRI2; PMID 17332745
- BLK (BLK proto-oncogene, Src family tyrosine kinase): ExTRI2; PMID 22848414
- ERG (ETS transcription factor ERG): ExTRI2; PMID 27604872
- MSH2 (mutS homolog 2): ExTRI2; PMID 22848414
- TLR4 (toll like receptor 4): ExTRI2; PMID 37851814
- POLM (DNA polymerase mu): ExTRI2; PMID 8474456
- IFNLR1 (interferon lambda receptor 1): ExTRI2, NTNU Curated; PMID 20372826
- IGHD (immunoglobulin heavy constant delta): ExTRI2; PMID 18568028
- IGLL5 (immunoglobulin lambda like polypeptide 5): ExTRI2; PMID 31015454
- BUB3 (BUB3 mitotic checkpoint protein): ExTRI2; PMID 22848414
- RNF41 (ring finger protein 41): ExTRI2; PMID 11358394
- KNG1 (kininogen 1): ExTRI2; PMID 20025925
- CD7 (CD7 molecule): ExTRI2; PMID 18675565
- ETV6 (ETS variant transcription factor 6): ExTRI2; PMID 22848414
- GAS5 (growth arrest specific 5): ExTRI2; PMID 31337976
- GATA2 (GATA binding protein 2): ExTRI2, NTNU Curated; PMID 19114560
- TCF7 (transcription factor 7): ExTRI2; PMID 37968405
- TXNIP (thioredoxin interacting protein): ExTRI2; PMID 28192788
- AIRE (autoimmune regulator): ExTRI2; PMID 37889983
- MIR130B (microRNA 130b): ExTRI2; PMID 36278683
- SGCG (sarcoglycan gamma): NTNU Curated; PMID 12937159
- MIR26B (microRNA 26b): ExTRI2; PMID 36278683
- PTK2 (protein tyrosine kinase 2): ExTRI2; PMID 27123491
- L1CAM (L1 cell adhesion molecule): ExTRI2; PMID 35003395
- BATF (basic leucine zipper ATF-like transcription factor): ExTRI2; PMID 37968405
- WAS (WASP actin nucleation promoting factor): ExTRI2; PMID 38146020
- CD5 (CD5 molecule): ExTRI2; PMID 18675565
- STAT4 (signal transducer and activator of transcription 4): ExTRI2; PMID 16081070
- HBD (hemoglobin subunit delta): ExTRI2; PMID 18318763
- APBB1IP (amyloid beta precursor protein binding family B member 1 interacting protein): ExTRI2; PMID 35100260
- CEBPE (CCAAT enhancer binding protein epsilon): ExTRI2; PMID 26437776
- POU2F2 (POU class 2 homeobox 2): ExTRI2; PMID 24522918
- PECAM1 (platelet and endothelial cell adhesion molecule 1): ExTRI2, NTNU Curated; PMID 8955189
- CNR2 (cannabinoid receptor 2): ExTRI2; PMID 28192788
